tRNA Charging in Escherichia coli O83:H1 str. NRG 857C
Subsystem of iNRG857_1313, a genome-scale metabolic model of Escherichia coli O83:H1 str. NRG 857C. It holds 22 reactions and 23 genes.

1. Alanyl-tRNA synthetase (ALATRS), EC 6.1.1.7
   L-Alanine + ATP + TRNA(Ala) → L-Alanyl-tRNA(Ala) + AMP + Diphosphate  (cytosol)
   Genes: alaS [NRG857_13190]
   MetaNetX MNXR95701

2. Arginyl-tRNA synthetase (ARGTRS), EC 6.1.1.19
   L-Arginine + ATP + TRNA(Arg) → AMP + L-Arginyl-tRNA(Arg) + Diphosphate  (cytosol)
   Genes: argS [NRG857_09405]
   KEGG R03646; MetaNetX MNXR95950

3. Asparaginyl-tRNA synthetase (ASNTRS), EC 6.1.1.22
   L-Asparagine + ATP + TRNA Asn → AMP + L-Asparaginyl-tRNA(Asn) + Diphosphate  (cytosol)
   Genes: asnC [NRG857_04250]
   KEGG R03648; MetaNetX MNXR96064

4. Aspartyl-tRNA synthetase (ASPTRS), EC 6.1.1.12, 6.1.1.23
   L-Aspartate + ATP + TRNA(Asp) → AMP + L-Aspartyl-tRNA(Asp) + Diphosphate  (cytosol)
   Genes: aspS [NRG857_09355]
   KEGG R05577; MetaNetX MNXR96101

5. Cysteinyl-tRNA synthetase (CYSTRS), EC 6.1.1.16, 6.1.1.15
   ATP + L-Cysteine + TRNA(Cys) → AMP + L-Cysteinyl-tRNA(Cys) + Diphosphate  (cytosol)
   Genes: cysS [NRG857_02495]
   KEGG R03650; MetaNetX MNXR97018

6. Glutaminyl-tRNA synthetase (GLNTRS), EC 6.1.1.18
   ATP + L-Glutamine + TRNA(Gln) → AMP + L-Glutaminyl-tRNA(Gln) + Diphosphate  (cytosol)
   Genes: NRG857_03070
   KEGG R03652; MetaNetX MNXR100257

7. Glycyl-tRNA synthetase (GLYTRS), EC 6.1.1.14
   ATP + Glycine + TRNA(Gly) → AMP + Glycyl-tRNA(Gly) + Diphosphate  (cytosol)
   Genes: glyS [NRG857_17715] and glyQ [NRG857_17720]
   KEGG R03654; MetaNetX MNXR100365

8. Histidyl-tRNA synthetase (HISTRS), EC 6.1.1.21
   ATP + L-Histidine + TRNA(His) → AMP + L-Histidyl-tRNA(His) + Diphosphate  (cytosol)
   Genes: hisS [NRG857_12510]
   KEGG R03655; MetaNetX MNXR100643

9. Isoleucyl-tRNA synthetase (ILETRS), EC 6.1.1.5
   ATP + L-Isoleucine + TRNA(Ile) → AMP + L-Isoleucyl-tRNA(Ile) + Diphosphate  (cytosol)
   Genes: ileS [NRG857_00125]
   KEGG R03656; MetaNetX MNXR100820

10. Leucyl-tRNA synthetase (LEUTRS), EC 6.1.1.4
   ATP + L-Leucine + TRNA(Leu) → AMP + L-Leucyl-tRNA(Leu) + Diphosphate  (cytosol)
   Genes: leuS [NRG857_02925]
   KEGG R03657; MetaNetX MNXR101053

11. Methionyl-tRNA synthetase (METTRS), EC 6.1.1.10
   ATP + L-Methionine + TRNA(Met) → AMP + L-Methionyl-tRNA (Met) + Diphosphate  (cytosol)
   Genes: metG [NRG857_10730]
   KEGG R03659; MetaNetX MNXR101488

12. Methionyl-tRNA formyltransferase (FMETTRS), EC 2.1.2.9
   10-Formyltetrahydrofolate + L-Methionyl-tRNA (Met) → N-Formylmethionyl-tRNA + H+ + 5,6,7,8-Tetrahydrofolate  (cytosol)
   Genes: fmt [NRG857_16285]
   KEGG R03940; MetaNetX MNXR99604

13. Lysyl-tRNA synthetase (LYSTRS), EC 6.1.1.6
   ATP + L-Lysine + TRNA(Lys) → AMP + L-Lysine-tRNA (Lys) + Diphosphate  (cytosol)
   Genes: lysS [NRG857_14185]
   KEGG R03658; MetaNetX MNXR101264

14. Phenylalanyl-tRNA synthetase (PHETRS), EC 6.1.1.20
   ATP + L-Phenylalanine + TRNA(Phe) → AMP + L-Phenylalanyl-tRNA(Phe) + Diphosphate  (cytosol)
   Genes: pheT [NRG857_08585] and pheS [NRG857_08590]
   KEGG R03660; MetaNetX MNXR102634

15. Prolyl-tRNA synthetase (PROTRS), EC 6.1.1.15
   ATP + L-Proline + TRNA(Pro) → AMP + Diphosphate + L-Prolyl-tRNA(Pro)  (cytosol)
   Genes: NRG857_00995
   KEGG R03661; MetaNetX MNXR103208

16. Seryl-tRNA synthetase (SERTRS), EC 6.1.1.11
   ATP + L-Serine + TRNA(Ser) → AMP + Diphosphate + L-Seryl-tRNA(Ser)  (cytosol)
   Genes: NRG857_04075
   KEGG R03662; MetaNetX MNXR104350

17. Seryl-tRNA synthetase (selenocystein) (SERTRS2), EC 6.1.1.11
   ATP + L-Serine + TRNA(SeCys) → AMP + Diphosphate + L-Seryl-tRNA(Sec)  (cytosol)
   Genes: NRG857_04075
   MetaNetX MNXR104309

18. Selenocysteine synthase (SELCYSS), EC 2.9.1.1
   Selenophosphate + L-Seryl-tRNA(Sec) → H+ + Phosphate + L-Selenocysteinyl-tRNA(Sec)  (cytosol)
   Genes: NRG857_17870
   KEGG R08219; MetaNetX MNXR104314

19. Threonyl-tRNA synthetase (THRTRS), EC 6.1.1.3
   ATP + L-Threonine + TRNA(Thr) → AMP + Diphosphate + L-Threonyl-tRNA(Thr)  (cytosol)
   Genes: NRG857_08615
   KEGG R03663; MetaNetX MNXR104848

20. Tyrosyl-tRNA synthetase (TYRTRS), EC 6.1.1.1
   ATP + TRNA(Tyr) + L-Tyrosine → AMP + Diphosphate + L-Tyrosyl-tRNA(Tyr)  (cytosol)
   Genes: NRG857_08205
   KEGG R02918; MetaNetX MNXR105001

21. Tryptophanyl-tRNA synthetase (TRPTRS), EC 6.1.1.2
   ATP + TRNA(Trp) + L-Tryptophan → AMP + Diphosphate + L-Tryptophanyl-tRNA(Trp)  (cytosol)
   Genes: NRG857_16750
   KEGG R03664; MetaNetX MNXR104948

22. Valyl-tRNA synthetase (VALTRS), EC 6.1.1.9
   ATP + TRNA(Val) + L-Valine → AMP + Diphosphate + L-Valyl-tRNA(Val)  (cytosol)
   Genes: valS [NRG857_21655]
   KEGG R03665; MetaNetX MNXR105186